A compound

Properties
Formula: C9H12O2
Exact mass: 152.0837
Mol weight: 152.19

Name of this compound: 3-Isopropylcatechol
KEGG compound C01014

Cross-references
CAS: 2138-48-9
PubChem: 4259
NIKKAJI: J51.423C
